Pathway figure: Model of the Cpx and ςE regulons
Paper: Bacterial Locomotion and Signal Transduction. Michael D. Manson, et al. J Bacteriol. 1998 Mar;180(5):1009-1022. PMC106986, F8

Caption: Model of the Cpx and ςE regulons. The Cpx two-component system is activated by the synthesis of P-pilus subunits and the outer membrane lipoprotein NlpE. The inner membrane sensor CpxA phosphorylates its cognate response regulator, CpxR. CpxR-P stimulates transcription of the degP and dsbA genes. The periplasmic DegP and DsbA proteins are involved in proteolysis and disulfide-bond formation, respectively. An unknown signal transduction pathway (question mark) is postulated to monitor the level of P-pilin and other outer membrane proteins (OMP). This pathway is also proposed to stimulate ςE activity. Transcription from the fkpA, degP, rpoEp2, and rpoHp3 promoters requires ςE. The fkpA gene encodes a periplasmic prolyl isomerase, and rpoE and rpoH encode ςE and ςH, respectively. Reprinted from Genes and Development () with permission of the publisher.
